Enzyme: L-pipecolate dehydrogenase
EC 1.5.99.3
Class: Oxidoreductases > Acting on the CH-NH group of donors > With unknown physiological acceptors
Systematic name: L-pipecolate:acceptor 1,6-oxidoreductase
Also called: L-pipecolate:(acceptor) 1,6-oxidoreductase

Reaction:
L-pipecolate + acceptor = (S)-2,3,4,5-tetrahydropyridine-2-carboxylate + reduced acceptor

Reactions in KEGG:
L-Pipecolate + FAD <=> FADH2 + (S)-2,3,4,5-Tetrahydropyridine-2-carboxylate (R02205)
L-Pipecolate + Acceptor <=> (S)-2,3,4,5-Tetrahydropyridine-2-carboxylate + Reduced acceptor (R02206)

Substrates:
L-pipecolate; acceptor

Products:
(S)-2,3,4,5-tetrahydropyridine-2-carboxylate; reduced acceptor

Pathways:
Lysine degradation (map00310)
Metabolic pathways (map01100)

Comment:
The product reacts with water to form (S)-2-amino-6-oxohexanoate.

History:
EC 1.5.99.3 created 1972, modified 1986, modified 2011

References:
Baginsky ML and Rodwell VW. Metabolism of pipecolic acid in a Pseudomonas species. V. Pipecolate oxidase and dehydrogenase. J Bacteriol 94:1034-9 (1967) PMID:6051341
